ZNF101: pathway-derived functional interactions
Reactome functional interaction network. Organism: Homo sapiens.

- ZNF101 is acted on by [expression control] NFYB, PBX3.